EC 2.7.1.147: ADP-specific glucokinase (BRENDA) (part 1 of 3)
Reaction: ADP + D-glucose = AMP + D-glucose 6-phosphate
Class: Transferases > Transferring phosphorus-containing groups > Phosphotransferases with an alcohol group as acceptor
Synonyms: ADP-dependent glucokinase, ADP-dependent hexokinase, ADP-dependent kinase, ADP-HK, ADPGK, bifunctional ADP-dependent phosphofructokinase/glucokinase, MmPFK/GK, NagC4, pfGK, pfkC, PhPFK, tlGK
BRENDA pathways: glycolysis
MetaCyc pathways: chitin degradation I (archaea); glycolysis V (Pyrococcus)
KEGG pathways: Biosynthesis of secondary metabolites; Glycolysis / Gluconeogenesis; Microbial metabolism in diverse environments

Kengen, S.W.M.; Tuininga, J.E.; de Bok, F.A.M.; Stams, A.J.M.; de Vos, W.M. Purification and characterization of a novel ADP-dependent glucokinase from the hyperthermophilic archaeon Pyrococcus furiosus (1995), J. Biol. Chem., 270, 30453-30457.
Organisms: Pyrococcus furiosus
Natural substrates and products: D-glucose + ADP -> D-glucose 6-phosphate + AMP
Specific activity: 0.96 µmol/min/mg
Subunits: dimer (2 * 47000)
Molecular weight: 47000 Da (2 * 47000); 93000 Da (gel filtration)
Thermal stability: 100 °C (stable for 220 min)

Ito, S.; Fushinobu, S.; Yoshioka, I.; Koga, S.; Matsuzawa, H.; Wakagi, T. Structural basis for the ADP-specificity of a novel glucokinase from a hyperthermophilic archaeon (2001), Structure, 9, 205-214.
Organisms: Thermococcus litoralis
Protein: glkA (Q7M537)
Natural substrates and products: D-glucose + ADP -> D-glucose 6-phosphate + AMP
Crystal structure: 2.3 A resolution, R-factor of 20.4%
Cloning: expression in Escherichia coli

Kengen, S.W.M.; Tuininga, J.E.; Verhees, C.H.; Van der Oost, J.; Stams, A.J.M.; De Vos, W.M. ADP-dependent glucokinase and phosphofructokinase from Pyrococcus furiosus (2001), Methods Enzymol., 331, 41-53.
Organisms: Pyrococcus furiosus
Natural substrates and products: D-glucose + ADP -> D-glucose 6-phosphate + AMP
Metals and ions: Ca2+ (17% of activity); Mg2+ (required for activation); Mn2+ (77% of activity)
Specific activity: 307 µmol/min/mg
Subunits: dimer (2 * 47000)
Molecular weight: 47000 Da (2 * 47000); 93000 Da (gel filtration)
Thermal stability: 100 °C (stable for 220 min)
Cloning: expression in Escherichia coli

Koga, S.; Yoshioka, I.; Sakuraba, H.; Takahashi, M.; Sakasegawa, S.; Shimizu, S.; Ohshima, T. Biochemical characterization, cloning, and sequencing of ADP-dependent (AMP-forming) glucokinase from two hyperthermophilic archaea, Pyrococcus furiosus and Thermococcus litoralis (2000), J. Biochem., 128, 1079-1085.
Organisms: Pyrococcus furiosus, Thermococcus litoralis
Natural substrates and products: D-glucose + ADP => D-glucose 6-phosphate + AMP (CDP shows comparable activity) [Pyrococcus furiosus, Thermococcus litoralis]
Substrates and products: D-1,5-anhydroglucitol + ADP -> ? [Pyrococcus furiosus, Thermococcus litoralis]
Metals and ions: Co2+ (93% of activity) [Pyrococcus furiosus]; Co2+ (22% of activity) [Thermococcus litoralis]; Mg2+ (required for activation) [Pyrococcus furiosus, Thermococcus litoralis]
Specific activity: 166 µmol/min/mg [Pyrococcus furiosus]
Subunits: dimer (2 * 47000) [Pyrococcus furiosus]; monomer (1 * 52000) [Thermococcus litoralis]
Molecular weight: 47000 Da (2 * 47000) [Pyrococcus furiosus]; 52000 Da (1 * 52000) [Thermococcus litoralis]; 54000 Da (gel filtration) [Thermococcus litoralis]; 100000 Da (gel filtration) [Pyrococcus furiosus]
Thermal stability: 90 °C [Thermococcus litoralis]; 90 °C (at least stable for 10 min) [Pyrococcus furiosus]

Sakuraba, H.; Yoshioka, I.; Koga, S.; Takahashi, M.; Kitahama, Y.; Satomura, T.; Kawakami, R.; Ohshima, T. ADP-dependent glucokinase/phosphofructokinase, a novel bifunctional enzyme from the hyperthermophilic archaeon Methanococcus jannaschii (2002), J. Biol. Chem., 277, 12495-12498.
Organisms: Methanocaldococcus jannaschii
Natural substrates and products: D-glucose + ADP -> D-glucose 6-phosphate + AMP (ADP can be replaced by GDP and CDP to a limited extent)
Metals and ions: Ca2+; Co2+ (77% of activity); Mg2+ (required for activation); Mn2+ (77% of activity); Ni2+ (38% of activity); Pb2+ (67% of activity)
Subunits: monomer (1 * 53000, SDS-PAGE)
Molecular weight: 53000 Da (1 * 53000, SDS-PAGE); 55000 Da (high pressure liquid chromatography)
Cloning: expression in Escherichia coli

Verhees, C.H.; Koot, D.G.; Ettema, T.J.; Dijkema, C.; De Vos, W.M.; Van Der Oost, J. Biochemical adaptations of two sugar kinases from the hyperthermophilic archaeon Pyrococcus furiosus (2002), Biochem. J., 366, 121-127.
Organisms: Pyrococcus furiosus
Protein: glkA (Q9V2Z6)
Natural substrates and products: D-glucose + ADP -> D-glucose 6-phosphate + AMP
Specific activity: 189 µmol/min/mg
Molecular weight: 89000 Da (gel filtration)
Cloning: expression in Escherichia coli

Labes, A.; Schonheit, P. ADP-dependent glucokinase from the hyperthermophilic sulfate-reducing archaeon Archaeoglobus fulgidus strain 7324 (2003), Arch. Microbiol., 180, 69-75.
Organisms: Archaeoglobus fulgidus, Archaeoglobus fulgidus 7324
Natural substrates and products: ADP + D-glucose <=> AMP + D-glucose 6-phosphate (first step of the Embden-Meyerhoff pathway) [Archaeoglobus fulgidus, Archaeoglobus fulgidus 7324]
Substrates and products: ADP + D-glucosamine <=> AMP + D-glucosamine 6-phosphate (the enzyme is highly specific for both substrates) [Archaeoglobus fulgidus, Archaeoglobus fulgidus 7324]; ADP + D-glucose <=> AMP + D-glucose 6-phosphate (the enzyme is highly specific for both substrates) [Archaeoglobus fulgidus, Archaeoglobus fulgidus 7324]; 2-deoxyglucose is a poor substrate, no activity with ATP, CDP, UDP, or GDP as phosphate donors, no activity with mannose, fructose, and fructose 6-phosphate as phosphate acceptors [Archaeoglobus fulgidus, Archaeoglobus fulgidus 7324]
Cofactors: ADP (at 2 mM, optimal ratio of ADP:MgCl2 is 1:2) [Archaeoglobus fulgidus]
Metals and ions: Ca2+ [Archaeoglobus fulgidus]; Co2+ [Archaeoglobus fulgidus]; Cu2+ [Archaeoglobus fulgidus]; Mg2+ (at 4 mM, optimal ratio of ADP:MgCl2 is 1:2) [Archaeoglobus fulgidus]; Mn2+ [Archaeoglobus fulgidus]; divalent cations are required, Mg2+, Mn2+, and Ca2+ are most effective, Cu2+, Zn2+, Ni2+, and Cu2+ can partially substitute [Archaeoglobus fulgidus]; Ni2+ [Archaeoglobus fulgidus]; Zn2+ [Archaeoglobus fulgidus]
KM: 0.07 mM for ADP (pH 7.6, 50°C) [Archaeoglobus fulgidus]; 0.78 mM for D-glucose (pH 7.6, 50°C) [Archaeoglobus fulgidus]
Specific activity: 58.9 µmol/min/mg (purified enzyme) [Archaeoglobus fulgidus]
Subunits: monomer (1 * 50000, SDS-PAGE) [Archaeoglobus fulgidus]
Molecular weight: 50000 Da (gel filtration) [Archaeoglobus fulgidus]
pH optimum: 7.6 [Archaeoglobus fulgidus]
Temperature optimum: 83 °C [Archaeoglobus fulgidus]
Thermal stability: 80 °C (stable up to) [Archaeoglobus fulgidus]; 100 °C (in absence of salt loss of over 80% activity within 30 min, in presence of 1 M ammonium sulfate 70% reaminin g activity after 120 min, in presence of 1 M NaCl 40% remaining activity after 120 min) [Archaeoglobus fulgidus]
Oxidation stability: enzyme is not sensitive to oxygen [Archaeoglobus fulgidus]
Purification: 600fold to homogeneity by ultracentrifugation, ion exchange chromatography, ammonium sulfate fractionation, hydrophobic interaction chromatography, gel filtration, hydroxyapatite chromatography, and 2 additional ion exchange chromatographic steps [Archaeoglobus fulgidus]
Names used: ADP-dependent glucokinase [Archaeoglobus fulgidus]

Ronimus, R.S.; Morgan, H.W. Cloning and biochemical characterization of a novel mouse ADP-dependent glucokinase (2004), Biochem. Biophys. Res. Commun., 315, 652-658.
Organisms: Mus musculus
Protein: Adpgk (Q8VDL4)
Natural substrates and products: ADP + D-glucose -> AMP + D-glucose 6-phosphate
Substrates and products: ADP + D-fructose -> AMP + D-fructose 6-phosphate (10% of the activity with D-glucose); ADP + D-glucose -> AMP + D-glucose 6-phosphate (best substrate concentration is 0.35 mM glucose, high concentrations are inhibitory); ADP + D-mannose -> AMP + D-mannose 6-phosphate (20% of the activity with D-glucose); CDP + D-glucose -> CMP + D-glucose 6-phosphate (12% of the activity with ADP); GDP + D-glucose -> GMP + D-glucose 6-phosphate (55% of the activity with ADP); no activity with ATP, GTP, CTP, UTP, TTP, diphosphate, polyphosphate, TDP, UDP, acetyl-phosphate, phosphoarginine, carbamoyl phosphate, phosphocreatine, and phosphoenolpyruvate as phosphoryl donors
Cofactors: ADP (ADP-Mg2+ ratio of 1:1)
Metals and ions: KCl (required at 0.5 M for full enzyme activity); Mg2+ (best at ADP-Mg2+ ratio of 1:1, excess Mg2+ is inhibitory)
Activators (+): no activation by D-glucose 6-phosphate, no or nearly no inhibition by L-glucose, glucose 1-phosphate, fructose 1-phosphate, 2,3-bisphosphoglycerate, succinate, proline, N-acetylglucosamine, diphosphate, mannose, galactose, fructose, ribose, NH4Cl, IMP, glucosamine, inositol, and phosphocreatine
Inhibitors (-): Mg2+ (excess Mg2+ is inhibitory, 55% inhibition at 55 mM, 41% at 15 mM, and 22% at 10 mM); no inhibition by D-glucose 6-phosphate, no or nearly no inhibition by L-glucose, glucose 1-phosphate, fructose 1-phosphate, 2,3-bisphosphoglycerate, succinate, proline, N-acetylglucosamine, diphosphate, mannose, galactose, fructose, ribose, NH4Cl, IMP, glucosamine, inositol, phosphocreatine, ATP, GTP, CTP, GDP, UTP, TTP, NADP+, oxaloacetate, TDP, CDP, UDP, palmitate, D-glucose 1,6-bisphosphate, and several other compounds, overview; NaCl (84% of maximal activity at 0.5 M, 48% of maximal activity at 1 M)
KM: 0.028 mM for ADP (at 0.8 mM and an ADP:Mg2+ ratio of 1:1, pH 7.0, 37°C); 0.096 mM for D-glucose (at below 0.35 mM, pH 7.0, 37°C); 20 mM for GDP (pH 7.0, 37°C)
Specific activity: 11.7 µmol/min/mg (purified recombinant enzyme, pH 7.0, 37°C, substrate D-glucose); 17 µmol/min/mg (purified recombinant enzyme, pH 6.0, 37°C, substrate D-glucose); 29.3 µmol/min/mg (purified recombinant enzyme, pH 9.0, 37°C, substrate D-glucose)
Subunits: monomer (1 * 51500, recombinant enzyme, SDS-PAGE)
Molecular weight: 51500 Da (1 * 51500, recombinant enzyme, SDS-PAGE); 60300 Da (recombinant enzyme, gel filtration)
pH optimum: 5.8-6.5 (bimodal optima at pH 5.8-6.5 and at 8.8-9.0); 8.8-9 (bimodal optima at pH 5.8-6.5 and at 8.8-9.0)
pH range: 6-9
Temperature optimum: 37 °C (assay at)
Cloning: DNA and amino acid sequence determination and analysis, expression in Escherichia coli strain DH5alpha
Purification: recombinant enzyme from Escherichia coli strain DH5alpha by nickel affinity and ion exchange chromatography, to homogeneity
Names used: ADP-dependent glucokinase

Tsuge, H.; Sakuraba, H.; Kobe, T.; Kujime, A.; Katunuma, N.; Ohshima, T. Crystal structure of the ADP-dependent glucokinase from Pyrococcus horikoshii at 2.0-A resolution: a large conformational change in ADP-dependent glucokinase (2002), Protein Sci., 11, 2456-2463.
Organisms: Pyrococcus horikoshii, Pyrococcus horikoshii OT-3
Protein: strain OT3, gene PH0589 [Pyrococcus horikoshii, Pyrococcus horikoshii OT-3]
Natural substrates and products: ADP + D-glucose -> AMP + D-glucose 6-phosphate [Pyrococcus horikoshii, Pyrococcus horikoshii OT-3]
Substrates and products: substrate-induced fit, binding of ADP induces large conformational changes [Pyrococcus horikoshii, Pyrococcus horikoshii OT-3]
Cofactors: ADP (binding site structure composed of 2 loops) [Pyrococcus horikoshii]
Metals and ions: Mg2+ [Pyrococcus horikoshii]
Specific activity: activity determination in a coupled assay with glucose 6-phosphate dehydrogenase and NADP+ [Pyrococcus horikoshii]
pH optimum: 7.5 (assay at) [Pyrococcus horikoshii]
Temperature optimum: 50 °C (assay at) [Pyrococcus horikoshii]
Crystal structure: purified recombinant N-terminally His-tagged apoenzyme, hanging drop vapour diffusion method, 20°C, 10 mg/ml protein in solution is mixed with an equal volume of 0.003 ml of mother liquor containing 9-13% PEG 6000, 0.2 M Li2SO4, and 0.1 M citrate buffer, pH 3.6, heavy atom derivatization with HgCl2, X-ray diffraction structure determination and analysis at 2.0 A resolution, single isomorphous replacement with an anomalous scattering [Pyrococcus horikoshii]
Cloning: gene PH0589, DNA and amino acid sequence determination and analysis, expression of the N-terminally His-tagged in Escherichia coli [Pyrococcus horikoshii]
Purification: recombinant N-terminally His-tagged enzyme from Escherichia coli by heat treatment and nickel affinity chromatography [Pyrococcus horikoshii]
Names used: ADP-dependent glucokinase [Pyrococcus horikoshii]; ADPGK [Pyrococcus horikoshii]

Labes, A.; Schoenheit, P. Sugar utilization in the hyperthermophilic, sulfate-reducing archaeon Archaeoglobus fulgidus strain 7324: starch degradation to acetate and CO2 via a modified Embden-Meyerhof pathway and acetyl-CoA synthetase (ADP-forming) (2001), Arch. Microbiol., 176, 329-338.
Organisms: Archaeoglobus fulgidus, Archaeoglobus fulgidus 7324
Natural substrates and products: ADP + D-glucose -> AMP + D-glucose 6-phosphate (the enzyme is involved in the modified Embden-Meyerhof pathway) [Archaeoglobus fulgidus]
Substrates and products: ADP + D-glucose -> AMP + D-glucose 6-phosphate (diphosphate and ATP do not serve as phosphoryl donor) [Archaeoglobus fulgidus]
KM: 0.2 mM for ADP (50°C, pH not specified in the publication) [Archaeoglobus fulgidus]; 2.6 mM for D-glucose (50°C, pH not specified in the publication) [Archaeoglobus fulgidus]
Specific activity: 0.007 µmol/min/mg (substrate: D-glucose, 50°C, pH not specified in the publication, enzyme from lactate-grown cells) [Archaeoglobus fulgidus]; 0.1 µmol/min/mg (substrate: D-glucose, 50°C, pH not specified in the publication, enzyme from starch-grown cells) [Archaeoglobus fulgidus]
Function: physiological function (the enzyme is involved in the modified Embden-Meyerhof pathway) [Archaeoglobus fulgidus]
Source tissue: culture condition:D-lactate-grown cell (specific activity is 14fold higher in starch-grown cells than in lactate-grown cells) [Archaeoglobus fulgidus]; culture condition:starch-grown cell (specific activity is 14fold higher in starch-grown cells than in lactate-grown cells) [Archaeoglobus fulgidus]
Temperature optimum: 50 °C (assay at) [Archaeoglobus fulgidus]
Names used: ADP-dependent hexokinase [Archaeoglobus fulgidus]; ADP-HK [Archaeoglobus fulgidus]

Merino, F.; Rivas-Pardo, J.A.; Caniuguir, A.; Garcia, I.; Guixe, V. Catalytic and regulatory roles of divalent metal cations on the phosphoryl-transfer mechanism of ADP-dependent sugar kinases from hyperthermophilic archaea (2012), Biochimie, 94, 516-524.
Organisms: Pyrococcus furiosus, Pyrococcus horikoshii, Thermococcus litoralis
Substrates and products: ADP + D-fructose -> AMP + D-fructose 6-phosphate (ADP-dependent kinase is regulated by divalent metal cations due to binding of this ligand to a second site. Results show that a complex between a divalent metal cation and the nucleotide is required for the phosphoryl transfer reaction. The presence of a second metal binding site is suggested which regulates the activity by producing an enzyme with a reduced catalytic constant) [Pyrococcus horikoshii]; ADP + D-glucose -> AMP + D-glucose 6-phosphate (ADP-dependent kinase is regulated by divalent metal cations due to binding of this ligand to a second site. Results show that a complex between a divalent metal cation and the nucleotide is required for the phosphoryl transfer reaction. The presence of a second metal binding site is suggested which regulates the activity by producing an enzyme with a reduced catalytic constant) [Pyrococcus furiosus, Thermococcus litoralis]
Metals and ions: Co2+ [Pyrococcus furiosus, Pyrococcus horikoshii]; Co2+ (highest kcat/Km value obtained) [Thermococcus litoralis]; Mg2+ [Thermococcus litoralis]; Mg2+ (highest kcat/Km value obtained) [Pyrococcus furiosus, Pyrococcus horikoshii]; Mn2+ [Pyrococcus furiosus, Thermococcus litoralis]; Mn2+ (highest kcat/Km value obtained) [Pyrococcus horikoshii]; ADP-dependent kinase is regulated by divalent metal cations due to binding of this ligand to a second site. Results show that a complex between a divalent metal cation and the nucleotide is required for the phosphoryl transfer reaction. The presence of a second metal binding site is suggested which regulates the activity by producing an enzyme with a reduced catalytic constant [Pyrococcus furiosus, Pyrococcus horikoshii, Thermococcus litoralis]
Inhibitors (-): ADP [Pyrococcus furiosus, Pyrococcus horikoshii, Thermococcus litoralis]
Ki: 0.3 mM for ADP (pH 7.8, 40°C) [Thermococcus litoralis]; 0.58 mM for ADP (pH 7.8, 40°C) [Pyrococcus furiosus]; 3.4 mM for ADP (pH 6.5, 40°C) [Pyrococcus horikoshii]
KM: 0.008 mM for ADP (in the presence of 1 mM Mg2+, pH 6.5, 50°C) [Pyrococcus horikoshii]; 0.008 mM for ADP (in the presence of 1 mM Mn2+, pH 6.5, 50°C) [Pyrococcus horikoshii]; 0.014 mM for ADP (in the presence of 1 mM Mg2+, pH 7.8, 40°C) [Pyrococcus furiosus]; 0.015 mM for ADP (in the presence of 1 mM Co2+, pH 7.8, 40°C) [Thermococcus litoralis]; 0.017 mM for ADP (in the presence of 1 mM Mn2+, pH 7.8, 40°C) [Thermococcus litoralis]; 0.022 mM for ADP (in the presence of 1 mM Co2+, pH 6.5, 50°C) [Pyrococcus horikoshii]; 0.022 mM for ADP (in the presence of 1 mM Mn2+, pH 7.8, 40°C) [Pyrococcus furiosus]; 0.023 mM for ADP (in the presence of 1 mM Mg2+, pH 7.8, 40°C) [Thermococcus litoralis]; 0.025 mM for ADP (in the presence of 1 mM Co2+, pH 7.8, 40°C) [Pyrococcus furiosus]
kcat: 21 s-1 for ADP (in the presence of 1 mM Mn2+, pH 7.8, 40°C) [Thermococcus litoralis]; 35 s-1 for ADP (in the presence of 1 mM Mg2+, pH 7.8, 40°C) [Thermococcus litoralis]; 44 s-1 for ADP (in the presence of 1 mM Co2+, pH 7.8, 40°C) [Thermococcus litoralis]; 52 s-1 for ADP (in the presence of 1 mM Mg2+, pH 6.5, 50°C) [Pyrococcus horikoshii]; 67 s-1 for ADP (in the presence of 1 mM Mn2+, pH 6.5, 50°C) [Pyrococcus horikoshii]; 98 s-1 for ADP (in the presence of 1 mM Co2+, pH 6.5, 50°C) [Pyrococcus horikoshii]; 104 s-1 for ADP (in the presence of 1 mM Mg2+, pH 7.8, 40°C) [Pyrococcus furiosus]; 114 s-1 for ADP (in the presence of 1 mM Co2+, pH 7.8, 40°C) [Pyrococcus furiosus]; 116 s-1 for ADP (in the presence of 1 mM Mn2+, pH 7.8, 40°C) [Pyrococcus furiosus]
kcat/KM: 1200 mM-1 s-1 for ADP (in the presence of 1 mM Mn2+, pH 7.8, 40°C) [Thermococcus litoralis]; 1500 mM-1 s-1 for ADP (in the presence of 1 mM Mg2+, pH 7.8, 40°C) [Thermococcus litoralis]; 2900 mM-1 s-1 for ADP (in the presence of 1 mM Co2+, pH 7.8, 40°C) [Thermococcus litoralis]; 4400 mM-1 s-1 for ADP (in the presence of 1 mM Co2+, pH 6.5, 50°C) [Pyrococcus horikoshii]; 4600 mM-1 s-1 for ADP (in the presence of 1 mM Co2+, pH 7.8, 40°C) [Pyrococcus furiosus]; 5300 mM-1 s-1 for ADP (in the presence of 1 mM Mn2+, pH 7.8, 40°C) [Pyrococcus furiosus]; 6500 mM-1 s-1 for ADP (in the presence of 1 mM Mg2+, pH 6.5, 50°C) [Pyrococcus horikoshii]; 7400 mM-1 s-1 for ADP (in the presence of 1 mM Mg2+, pH 7.8, 40°C) [Pyrococcus furiosus]; 8400 mM-1 s-1 for ADP (in the presence of 1 mM Mn2+, pH 6.5, 50°C) [Pyrococcus horikoshii]
pH optimum: 6.5 (assay at) [Pyrococcus furiosus, Pyrococcus horikoshii, Thermococcus litoralis]
Temperature optimum: 40 °C (assay at) [Pyrococcus furiosus, Thermococcus litoralis]; 50 °C (assay at) [Pyrococcus horikoshii]
Cloning: expressed in Escherichia coli [Pyrococcus furiosus, Pyrococcus horikoshii, Thermococcus litoralis]
Names used: pfGK [Pyrococcus furiosus]; PhPFK [Pyrococcus horikoshii]; tlGK [Thermococcus litoralis]

Kaminski, M.M.; Sauer, S.W.; Kaminski, M.; Opp, S.; Ruppert, T.; Grigaravinius, P.; Grudnik, P.; Groene, H.J.; Krammer, P.H.; Guelow, K. T cell activation is driven by an ADP-dependent glucokinase linking enhanced glycolysis with mitochondrial reactive oxygen species generation (2012), Cell Rep., 2, 1300-1315.
Organisms: Homo sapiens
Specific activity: T cell activation-induces upregulation in ADPGK activity
Function: malfunction (down-regulation of ADPGK or GPD2 abundance inhibits oxidative signal generation and induction of NF-kappaB-dependent gene expression, whereas over-expression of ADPGK potentiates them); physiological function (T cell activation-induced mitochondrial ROS production and NF-kappaB-driven gene expression depend on activation of ADPGK. ADPGK activation is accompanied by a rapid glucose uptake, downregulation of mitochondrial oxygen consumption, and deviation of glycolysis toward the glycerol-3-phosphate dehydrogenase shuttle)
Localisation: endoplasmic reticulum; mitochondrion
Source tissue: JURKAT cell; T-cell
pH optimum: 6 (assay at)
Temperature optimum: 37 °C (assay at)
Names used: ADP-dependent glucokinase; ADPGK

Kengen, S.W.; de Bok, F.A.; van Loo, N.D.; Dijkema, C.; Stams, A.J.; de Vos, W.M. Evidence for the operation of a novel Embden-Meyerhof pathway that involves ADP-dependent kinases during sugar fermentation by Pyrococcus furiosus (1994), J. Biol. Chem., 269, 17537-17541.
Organisms: Pyrococcus furiosus
Names used: ADP-dependent hexokinase

Richter, S.; Richter, J.P.; Mehta, S.Y.; Gribble, A.M.; Sutherland-Smith, A.J.; Stowell, K.M.; Print, C.G.; Ronimus, R.S.; Wilson, W.R. Expression and role in glycolysis of human ADP-dependent glucokinase (2012), Mol. Cell. Biochem., 364, 131-145.
Organisms: Homo sapiens
Substrates and products: ADP + D-glucose -> AMP + D-glucose 6-phosphate (enzyme shows substrate inhibition at high glucose concentrations)
KM: 0.29 mM for D-glucose (pH 7.0, 37°C)
Function: malfunction (overexpression or suppression of ADPGK does not show any relevant effect); metabolism (human ADPGK catalyses ADP-dependent phosphorylation of glucose in vitro)
Source tissue: bladder; brain; breast; breast adenocarcinoma cell; colon; colorectal adenocarcinoma cell; glioblastoma cell; kidney; leukemia cell; lung; lung adenocarcinoma cell; lymphoma cell; melanoma cell; ovary; pancreas; pancreatic adenocarcinoma cell; prostate adenocarcinoma cell; prostate gland; uterus
pH optimum: 7 (assay at)
Temperature optimum: 37 °C (assay at)
Cloning: expressed in Escherichia coli
Names used: ADP-dependent glucokinase

Castro-Fernandez, V.; Bravo-Moraga, F.; Herrera-Morande, A.; Guixe, V. Bifunctional ADP-dependent phosphofructokinase/glucokinase activity in the order Methanococcales - biochemical characterization of the mesophilic enzyme from Methanococcus maripaludis (2014), FEBS J., 281, 2017-2029.
Organisms: Methanococcus maripaludis
Protein: pfkC (Q6LXQ3) (pfkC (Q6LXQ3): bifunctional ADP-dependent phosphofructokinase/glucokinase, reactions of EC 2.7.1.147 and EC 2.7.1.146, respectively)
Natural substrates and products: ADP + D-glucose <=> AMP + D-glucose 6-phosphate; ADP + D-glucose <=> AMP + D-glucose 6-phosphate (the enzyme phosphorylates both D-glucose and D-fructose 6-phosphate. Binding of both substrates to the same active site. At a sugar concentration of 10 mM the acctivity with D-fructose 6-phosphate is about 75% compared to the activity with D-glucose. No activity in presence of ATP. kcat/KM for the phosphorylation of D-fructose 6-phosphate is 440fold higher than the kcat/Km for the phosphorylation of glucose. Analysis of the kcat/Km ratios shows that the glucose dephosphorylation is 2fold more effective than the phosphorylation)
Substrates and products: ADP + D-fructose 6-phosphate => AMP + D-fructose 1,6-bisphosphate (the enzyme phosphorylates both D-glucose and D-fructose 6-phosphate. Binding of both substrates to the same active site. At a sugar concentration of 10 mM the activity with D-fructose 6-phosphate is about 75% compared to the activity with D-glucose. No activity in presence of ATP. kcat/KM for the phosphorylation of D-fructose 6-phosphate is 440fold higher than the kcat/Km for the phosphorylation of glucose); ADP + D-glucose <=> AMP + D-glucose 6-phosphate (the bifunctional enzyme is able to phosphorylate D-glucose and beta-D-fructose 6-phosphate. The results of molecular modeling show that both sugars are bound to the enzyme by essentially the same residues except for N203, which establishes an interaction only when the substrate is D-fructose 6-phosphate, and E79, which interacts only with glucose. The enzyme shows higher activity with glucose compared to that obtained with beta-D-fructose 6-phosphate. beta-D-Fructose 6-phosphate shows 75% of the activity measured with glucose. In the presence of ATP, no activity is detected); ADP + D-glucose <=> AMP + D-glucose 6-phosphate (the enzyme phosphorylates both D-glucose and D-fructose 6-phosphate.Binding of both substrates to the same active site. At a sugar concentration of 10 mM the acctivity with D-fructose 6-phosphate is about 75% compared to the activity with D-glucose. No activity in presence of ATP. kcat/KM for the phosphorylation of D-fructose 6-phosphate is 440fold higher than the kcat/Km for the phosphorylation of glucose. Analysis of the kcat/Km ratios shows that the glucose dephosphorylation is 2fold more effective than the phosphorylation); AMP + D-glucose 6-phosphate <=> ADP + D-glucose; GDP + D-glucose <=> GMP + D-glucose 6-phosphate (about 10% compared to the activity with ADP); less than 10% compared to the activity with D-glucose and ADP: L-rhamnose, D-arabinose, D-lyxose, D-fucose, D-galactose, D-mannose, D-fructose, 2-deoxyglucose, D-glucosamine, D-xylose, maltose, lactose; bifunctional ADP-dependent phosphofructokinase/glucokinase, reactions of EC 2.7.1.147 and EC 2.7.1.146, respectively. The rate at which fructose 6-phosphate is phosphorylated is 440fold higher than the glucose phosphorylation rate; TDP + D-glucose <=> TMP + D-glucose 6-phosphate (about 10% compared to the activity with ADP); UDP + D-glucose <=> UMP + D-glucose 6-phosphate (about 20% compared to the activity with ADP); UDP + D-glucose <=> UMP + D-glucose 6-phosphate (the enzyme phosphorylates both D-glucose and D-fructose 6-phosphate. Activity with UDP and D-glucose is about 20% compared to the activity with ADP and D-glucose); UDP + D-glucose <=> UMP + D-glucose 6-phosphate (about 20% of the activity with ADP)
Metals and ions: Co2+ (2 mM, divalent metal ion required, activation of phosphofructokinase activity with Co2+ is about 70% compared to the activation with Mg2+, activation of glucokinase activity is about 35% compared to the activation with Mg2+); Co2+ (among the divalent metal cations tested, the highest activity is observed in the presence of Mg2+, although, in the presence of Co2+, Ni2+ and Mn2+, significant activity is also measured); Co2+ (2 mM, about 40% of the activity with Mg2+); Mg2+ (highest activity in the presence of Mg2+); Mg2+ (2 mM, divalent metal ion required, highest activity is observed in the presence of Mg2+); Mg2+ (among the divalent metal cations tested, the highest activity is observed in the presence of Mg2+, although, in the presence of Co2+, Ni2+ and Mn2+, significant activity is also measured); Mn2+ (2 mM, divalent metal ion required, activation of phosphofructokinase activity with Co2+ is about 25% compared to the activation with Mg2+, activation of glucokinase activity is about 20% compared to the activation with Mg2+); Mn2+ (among the divalent metal cations tested, the highest activity is observed in the presence of Mg2+, although, in the presence of Co2+, Ni2+ and Mn2+, significant activity is also measured); Mn2+ (2 mM, about 20% of the activity with Mg2+); divalent cation required, with highest activity in the presence of Mg2+; Ni2+ (2 mM, divalent metal ion required, activation of phosphofructokinase activity with Co2+ is about 30% compared to the activation with Mg2+, activation of glucokinase activity is less than 10% compared to the activation with Mg2+); Ni2+ (among the divalent metal cations tested, the highest activity is observed in the presence of Mg2+, although, in the presence of Co2+, Ni2+ and Mn2+, significant activity is also measured)
Activators (+): D-glucosamine (10 mM, 40% activation of glucokinase activity)
Inhibitors (-): ADP (strong inhibition effect in the reverse glucokinase reaction); AMP (strong substrate inhibition effect in the reverse glucokinase reaction; substrate inhibition effect (Ki of 0.4 mM at 10 mM of glucose 6-phosphate). At a glucose 6-phosphate concentration of 0.5 mM, a sigmoidal behavior is observed, along with an even more pronounced inhibition); D-fructose; D-fructose 6-phosphate (competitive inhibition of D-fructose 6-phosphate when glucose is used as the variable substrate; strong inhibition of glucokinase activity, competitive inhibion versus D-glucose as variable substrate); D-glucose (substrate inhibition above 200 mM. At 10 mM 20% inhibition of phosphofructokinase activity); EDTA (50 mM, complete inhibition; complete loss of activity; completely abolishes activity)
Ki: 0.226 mM for D-fructose 6-phosphate (pH 7.8, 30°C); 0.226 mM for D-fructose 6-phosphate (pH 7.5, 30°C, glucokinase reaction); 0.4 mM for AMP (pH 7.5, 30°C, reverse glucokinase reaction); 0.4 mM for AMP (pH 7.8, 30°C. Substrate inhibition effect (Ki of 0.4 mM at 10 mM of glucose 6-phosphate). At a glucose 6-phosphate concentration of 0.5 mM, a sigmoidal behavior is observed, along with an even more pronounced inhibition); 2-5 mM for ADP (pH 7.0, 30°C); 2-5 mM for ADP (pH 7.8, 30°C, glucokinase); 895 mM for D-glucose (pH 7.0, 30°C); 895 mM for D-glucose (pH 7.5, 30°C)
IC50: 0.08 mM for ADP (pH 7.5, 30°C, reverse glucokinase reaction); 0.22 mM for D-fructose 6-phosphate (pH 7.5, 30°C, glucokinase reaction); 40 mM for D-fructose (pH 7.5, 30°Cphosphopfructokinase reaction)
KM: 0.065 mM for D-fructose 6-phosphate (pH 6.5, 30°C); 0.1-2 mM for D-glucose 6-phosphate (pH 6.5, 30°C); 0.62 mM for D-glucose 6-phosphate (pH 7.0, 30°C); 0.623 mM for D-glucose 6-phosphate (pH 7.8, 30°C); 16 mM for ADP (pH 7.0, 30°C); 16 mM for ADP (pH 7.8, 30°C); 40 mM for D-glucose (pH 6.5, 30°C); 40 mM for D-glucose (pH 7.0, 30°C); 40 mM for D-glucose (pH 7.8, 30°C)
kcat: 0.45 s-1 for D-glucose 6-phosphate (pH 6.5, 30°C); 0.678 s-1 for D-glucose 6-phosphate (pH 7.8, 30°C); 0.68 s-1 for D-glucose 6-phosphate (pH 7.0, 30°C); 16.5 s-1 for D-fructose 6-phosphate (pH 6.5, 30°C); 23 s-1 for D-glucose (pH 7.0, 30°C); 23 s-1 for D-glucose (pH 6.5, 30°C); 23 s-1 for D-glucose (pH 7.8, 30°C); 48 s-1 for ADP (pH 7.0, 30°C); 48 s-1 for ADP (pH 7.8, 30°C)
kcat/KM: 0.57 mM-1 s-1 for D-glucose (pH 6.5, 30°C); 0.575 mM-1 s-1 for D-glucose (pH 7.8, 30°C); 0.58 mM-1 s-1 for D-glucose (pH 7.0, 30°C); 1.09 mM-1 s-1 for D-glucose 6-phosphate (pH 7.8, 30°C); 1.09 mM-1 s-1 for D-glucose 6-phosphate (pH 6.5, 30°C); 1.1 mM-1 s-1 for D-glucose 6-phosphate (pH 7.0, 30°C); 3 mM-1 s-1 for ADP (pH 7.8, 30°C); 3 mM-1 s-1 for ADP (pH 7.0, 30°C); 253 mM-1 s-1 for D-fructose 6-phosphate (pH 6.5, 30°C)
pH optimum: 6.5 (phosphofructokinase activity); 7; 7 (glucokinase activity)
pH range: 5-7 (pH 5.0: about 50% of maximal phosphofructokinase activity, pH 7.0: about 65% of maximal phosphofructokinase activity); 5.5-7.5 (pH 5.5: about 50% of maximal phosphofructokinase activity, pH 7.5: about 75% of maximal phosphofructokinase activity); 5.5-8 (pH 5.5: about 50% of maximal activity, pH 8.0: about 30% of maximal activity)
Crystal structure: molecular modeling of structure. for binding of ADP, residues M347, I431 and L441 create a hydrophobic pocket around the adenine group. R194 makes a hydrogen bond with alpha and beta phosphates, carbonyl and NH groups from V432 peptide bond make a hydrogen bond with the NH2 group of C6 and the N1 atom of adenine
Cloning: expression in Escherichia coli
Names used: bifunctional ADP-dependent phosphofructokinase/glucokinase; MmPFK/GK; pfkC